MNXR122629: RXN-9078.c

Reaction: N-(beta-D-glucosyl)-(indol-3-yl)acetyl-L-glutamate + H2O = L-glutamate + N-beta-D-glucosyl-(indol-3-yl)acetate
Mass and charge balanced.
Compounds:
- N-(beta-D-glucosyl)-(indol-3-yl)acetyl-L-glutamate (MNXM11874; metacycM:CPD-9573), C21H24N2O10, charge -2, SMILES O=C([O-])CC[C@H](NC(=O)CC1=CN([C@@H]2O[C@H](CO)[C@@H](O)[C@H](O)[C@H]2O)C2=C1C=CC=C2)C(=O)[O-]
- H2O (WATER; mnx:WATER), H2O, charge 0, SMILES [H]O[H]
- L-glutamate (MNXM741173; chebi:29985), C5H8NO4, charge -1, SMILES [NH3+][C@@H](CCC(=O)[O-])C(=O)[O-]
- N-beta-D-glucosyl-(indol-3-yl)acetate (MNXM8731; metacycM:CPD-9567), C16H18NO7, charge -1, SMILES O=C([O-])CC1=CN([C@@H]2O[C@H](CO)[C@@H](O)[C@H](O)[C@H]2O)C2=C1C=CC=C2
EC numbers: 3.5.1; 3.5.1.-

The same reaction in each source database:
- MetaCyc RXN-9078: N-(beta-D-glucosyl)-(indol-3-yl)acetyl-L-glutamate + H2O => N-beta-D-glucosyl-(indol-3-yl)acetate + L-glutamate
- ModelSEED rxn25356 (RXN-9078.c): H2O + IAA-Glu-N-Glc = L-Glutamate + IAA-N-Glc
